# FdsR regulon

Organism: Burkholderia phymatum STM815
Source: RegPrecise 3
Regulator type: Transcription factor
Regulation mode: repressor (activator)
Size: 5 genes in 2 operons
Method: comparative genomics reconstruction; positions are relative to the first gene's start codon

Regulated operons:
- fdsG-fdsB-fdsA-fdsD. Sites: ATATGCTGTTGTAGTTCCTAT at -134 (score 5); TTATGAATAACAAGTGCATAT at -44 (score 5.3). Genes: fdsG (Bphy_0729): NAD-dependent formate dehydrogenase (EC 1.2.1.2), gamma subunit; fdsB (Bphy_0728): NAD-dependent formate dehydrogenase (EC 1.2.1.2), beta subunit; fdsA (Bphy_0727): NAD-dependent formate dehydrogenase (EC 1.2.1.2), alpha subunit; fdsD (Bphy_0726): NAD-dependent formate dehydrogenase (EC 1.2.1.2), delta subunit.
- fdsR. Sites: ATATGCACTTGTTATTCATAA at -111 (score 5.3); ATAGGAACTACAACAGCATAT at -21 (score 5). Genes: fdsR (Bphy_0730): Formate dehydrogenase transcriptional regulator FdsR, ModE family.

Biological process: Formate oxydation
Effector: Formate
Regulator family: ModE
Regulator locus tag: Bphy_0730
Regulog: FdsR - Burkholderia
